Reaction: FADH2 (MNXM1105762) [side 1] + 2 H(+) (MNXM1) [side 1] + fumarate (MNXM737340) [side 2] = FAD (MNXM1364149) [side 1] + succinate (MNXM25) [side 2]
Mass and charge balanced. Transport between compartments.
Compounds:
- FADH2 (MNXM1105762; chebi:58307), C27H33N9O15P2, charge -2, SMILES CC1=CC2=C(C=C1C)N(C[C@H](O)[C@H](O)[C@H](O)COP(=O)([O-])OP(=O)([O-])OC[C@H]1O[C@@H](N3C=NC4=C3N=CN=C4N)[C@H](O)[C@@H]1O)C1=C(N2)C(=O)NC(=O)N1
- H(+) (MNXM1; mnx:PROTON), H, charge 1, SMILES [H+]
- fumarate (MNXM737340; chebi:29806), C4H2O4, charge -2, SMILES O=C([O-])/C=C/C(=O)[O-]
- FAD (MNXM1364149; chebi:57692), C27H33N9O15P2, charge 0, SMILES CC1=CC2=C(C=C1C)N(C[C@H](O)[C@H](O)[C@H](O)COP(=O)(O)OP(=O)(O)OC[C@H]1O[C@@H](N3C=NC4=C3N=CN=C4N)[C@H](O)[C@@H]1O)C1=NC(=O)NC(=O)C1=N2
- succinate (MNXM25; chebi:30031), C4H4O4, charge -2, SMILES O=C([O-])CCC(=O)[O-]

The same reaction in each source database:
- ModelSEED: Fumarate [outside] + FADH2 [inside] = FAD [inside] + Succinate [outside]

Names: Fumarate reductase; YEL047C

Source identifiers: ModelSEED rxn09753
MetaNetX MNXR153604
